MNXR169343: reaction in the MetaNetX namespace

Reaction: 2 reduced [adrenodoxin] (MNXM1091352) + 20S-hydroxycholecalciferol (MNXM162451) + O2 (MNXM735438) = 2 oxidized [adrenodoxin] (MNXM1091353) + 20S,24S-dihydroxycholecalciferol (MNXM163168) + H2O (WATER)
Not balanced or not checked.

The same reaction in each source database:
- Rhea 49208: 20S-hydroxycholecalciferol + 2 reduced [adrenodoxin] + O2 + 2 H(+) = 20S,24S-dihydroxycholecalciferol + 2 oxidized [adrenodoxin] + H2O
